[sulfur carrier]-SH (cpd42757) in ModelSEED biochemistry

Formed in:
- [sulfur-carrier protein]-S-sulfanyl-L-cysteine + [sulfur carrier]-H <=> [sulfur-carrier protein]-L-cysteine + [sulfur carrier]-SH (rxn51818)
- L-Cysteine + [sulfur carrier]-H <=> L-Alanine + [sulfur carrier]-SH (rxn51819)
Consumed in:
- 2 S-Adenosyl-L-methionine + Dethiobiotin + 2 reduced [2Fe-2S]-[ferredoxin] + [sulfur carrier]-SH <=> 2 L-Methionine + BIOT + 2 5'-Deoxyadenosine + 2 oxidized [2Fe-2S]-[ferredoxin] + [sulfur carrier]-H (rxn49451)
- S-Adenosyl-L-methionine + Donor-H2 + N(6)-dimethylallyladenosine(37) in tRNA + [sulfur carrier]-SH <=> L-Methionine + H+ + 5'-Deoxyadenosine + Sulfur-Acceptors + 2-sulfanyl-N6-dimethylallyladenosine37 in tRNA + [sulfur carrier]-H (rxn50494)
- 2 S-Adenosyl-L-methionine + Donor-H2 + N(6)-dimethylallyladenosine(37) in tRNA + [sulfur carrier]-SH <=> S-Adenosyl-homocysteine + L-Methionine + 2 H+ + 5'-Deoxyadenosine + ms2i6A + Sulfur-Acceptors + [sulfur carrier]-H (rxn50599)
- S-Adenosyl-L-methionine + Donor-H2 + N(6)-L-threonylcarbamoyladenosine(37) in tRNA + [sulfur carrier]-SH <=> L-Methionine + H+ + 5'-Deoxyadenosine + Sulfur-Acceptors + 2-sulfanyl-N(6)-L-threonylcarbamoyladenosine(37) in tRNA + [sulfur carrier]-H (rxn50600)
- 2 S-Adenosyl-L-methionine + Donor-H2 + N(6)-L-threonylcarbamoyladenosine(37) in tRNA + [sulfur carrier]-SH <=> S-Adenosyl-homocysteine + L-Methionine + 2 H+ + 5'-Deoxyadenosine + Sulfur-Acceptors + 2-methylsulfanyl-N(6)-L-threonylcarbamoyladenosine(37) in tRNA + [sulfur carrier]-H (rxn50601)
- S-Adenosyl-L-methionine + L-aspartate(89)-[ribosomal protein uS12]-hydrogen + [sulfur carrier]-SH <=> S-Adenosyl-homocysteine + H+ + L-aspartate(89)-[ribosomal protein uS12]-methanesulfate + [sulfur carrier]-H (rxn50603)
- 2 S-Adenosyl-L-methionine + Donor-H2 + L-aspartate(89)-[ribosomal protein uS12]-hydrogen + [sulfur carrier]-SH <=> S-Adenosyl-homocysteine + L-Methionine + 2 H+ + 5'-Deoxyadenosine + Sulfur-Acceptors + 3-methylsulfanyl-L-aspartate(89)-[ribosomal protein uS12]-hydrogen + [sulfur carrier]-H (rxn50604)